MNXR112579: reaction in the MetaNetX namespace

Reaction: trichloroepoxyethane (MNXM3722) = CO (MNXM726637)
Not balanced or not checked.
Compounds:
- trichloroepoxyethane (MNXM3722; chebi:28888), C2HCl3O, charge 0, SMILES ClC1OC1(Cl)Cl
- CO (MNXM726637; chebi:17245), CO, charge 0, SMILES [C-]#[O+]

The same reaction in each source database:
- KEGG R09142: TCE epoxide <=> CO
